microRNA: hsa-miR-499a-3p
Species: Mus musculus
Database: miRTarBase
Content: experimentally tested microRNA to target interactions; genes are those of the organism named

Weak evidence from HITS-CLIP聽, PMID 24038734 (1):
Map4
